N(7)-methylguanine-tRNA biosynthesis in Clostridium tetani (strain Massachusetts / E88)

Class: tRNA modification

Member: tRNA (guanine-N(7)-)-methyltransferase, gene trmB (CTC_00794), UniProt Q897E6, EC 2.1.1.33
  guanosine(46) in tRNA + S-adenosyl-L-methionine = N(7)-methylguanosine(46) in tRNA + S-adenosyl-L-homocysteine [RHEA:42708]
  Evidence for the pathway: by sequence model
